Pathway: CMP-3-deoxy-D-manno-octulosonate biosynthesis
Organism: Proteus mirabilis (strain HI4320)

Class: Nucleotide-sugar biosynthesis

Sub-pathway: CMP-3-deoxy-D-manno-octulosonate from 3-deoxy-D-manno-octulosonate and CTP
Step 1 of 1: 3-deoxy-manno-octulosonate cytidylyltransferase, gene kdsB (PMI0722), UniProt B4ET34, EC 2.7.7.38
  3-deoxy-alpha-D-manno-oct-2-ulosonate + CTP = CMP-3-deoxy-beta-D-manno-octulosonate + diphosphate [RHEA:23448]
  Location: Cytoplasm
  Function: Activates KDO (a required 8-carbon sugar) for incorporation into bacterial lipopolysaccharide in Gram-negative bacteria.
  Evidence for the pathway: by sequence model
